Transport systems of one family in the Transporter Classification Database (P-P-bond-hydrolysis-driven transporters).

The competence-related pilin exporter, ComGA/GB Bacteria ComGA/GB of Bacillus subtilis
Substrates: protein polypeptide chain
Proteins: comGA (P25953) - Competence protein ComGA - Bacillus subtilis (strain 168) - Cell membrane / Peripheral membrane protein / Cytoplasmic side; comGB (P25954) - ComG operon protein 2 - Bacillus subtilis (strain 168) - 4 TMS - Cell membrane / Multi-pass membrane protein
PMIDs: 2507524, 8969508, 9384377, 9422590, 9723928

ComGA (G2JS07). The phagosome escape and virulence competence system-related pilin exporter, ComGA/GB. Exports pseudopilus ComGC-ComGG (Rabinovich et al., 2012). Functions in conjunction with 3.A.11.1.4.
Example: ComGA - GG of Listeria monocytogenes ComGA (G2JS07) ComGB (G2JS06) ComGC (G2JS05) ComGD (G2JS04) ComGE (G2JS03) ComGF (G2JS02) ComGG (G2JS01) [Bacteria]
Substrates: protein polypeptide chain
Proteins: G2JS07 - Competence protein ComGA - Listeria monocytogenes J0161; G2JS06 - Late competence protein ComGB - Listeria monocytogenes J0161 - 5 TMS; G2JS05 - General secretion pathway protein G - Listeria monocytogenes J0161 - 1 TMS; G2JS04 - Late competence protein ComGD - Listeria monocytogenes J0161 - 1 TMS; G2JS03 - Late competence protein ComGE - Listeria monocytogenes J0161 - 1 TMS; G2JS02 - Putative uncharacterized protein - Listeria monocytogenes J0161 - 1 TMS; G2JS01 - Putative uncharacterized protein - Listeria monocytogenes J0161 - 1 TMS

This is The Fimbrilin/Protein Exporter (FPE) Family (TC 3.A.14).